Organism: Homo sapiens
Assembly: Heterodimer

Components:
1. PPARG (Peroxisome proliferator-activated receptor gamma, UniProt P37231), 1 copy
2. NCOA1 (Nuclear receptor coactivator 1, UniProt Q15788), 1 copy

Ligands: fatty acid (CHEBI:35366)
PDB structures: 2gtk, 2hfp, 7wgp, 7wgo, 7wgq, 5dv8, 6icj, 6jq7, 6ktn, 6ktm, 5dvc, 6ilq, 7cxl, 5dv6, 5dv3, 5gtp, 5ycn, 5gtn, 5gto, 8hum, 8hup, 5ycp, 6ijr, 7cxj, 5dsh, 7cxi, 7cxh, 6ijs, 7cxk, 5ji0, 7cxf, 5dwl, 3lmp, 3qt0, 3s9s, 3t03, 3v9y, 3vn2, 4f9m, 4fgy, 4hee, 4y29, 3fur, 2prg, 3cwd, 3et3, 3fej, 3g9e
Evidence: physical interaction evidence used in manual assertion (ECO:0000353); wwpdb:2fvj
References: PMID 16373399, PMID 9744270

Complex: PPARgamma-NCOA1 activated nuclear receptor complex
Complex Portal accession: CPX-711
Also called: NR1C3-NCOA1 complex; PPARG-SRC1 complex

Member of the nuclear receptor family of ligand-regulated transcription factor complexes controlling the expression of numerous genes with a role in cellular differentiation, proliferation and apoptosis. PPARgamma binds to fatty acids and their metabolites and serves as a key regulator of adipocyte differentation and glucose homeostasis. The effects of ligands on PPARgamma, RXR, and other nuclear receptors are mediated through the ligand-binding domain (LBD). Upon ligand binding, the LBD undergoes a conformational change that results in the release of corepressors, the recruitment of coactivators such as NCOA1, and the activation of transcription.

Properties: Coactivator NCOA1 contains an LXXLL motif (where X is any amino acid) which forms strong ligand-dependent interactions with certain nuclear receptors.

Gene Ontology: positive regulation of adipose tissue development (GO:1904179); regulation of cellular response to insulin stimulus (GO:1900076); RNA polymerase II transcription factor complex (GO:0090575); mRNA transcription from RNA polymerase II promoter (GO:0042789); transcription factor activity, sequence-specific DNA binding (GO:0003700); positive regulation of transcription from RNA polymerase II promoter (GO:0045944); fatty acid binding (GO:0005504); peroxisome proliferator activated receptor signaling pathway (GO:0035357)